Organism: Pseudomonas aeruginosa PAO1
Location: Cytoplasmic
Specific function: N-acetyltransferase activity

## Gene Ontology
Function: N-acetyltransferase activity

Protein: probable acetyltransferase (PA4166)